Biosynthesis of itaconic acid in Ustilago maydis

Organism: Ustilago maydis (NCBI taxon 5270)
Biosynthetic class: other
Locus: KT852988.1
Annotation: completeness unknown, quality questionable.

Compounds
itaconic acid: C5H6O4, 130.0266 Da; SMILES C=C(CC(=O)O)C(=O)O; bioactivity: antibacterial at 10.0 milimolar, anthelmintic at 1.9 micromolar; database ids pubchem:811

Genes, in cluster order
CYP3 (UMAG_05074, ALS30800.1; 540 aa, - strand): putative cytochrome P450 monooxygenase. predicted role: biosynthetic, additional; domains p450
RDO1 (UMAG_12299, ALS30794.1; 176 aa, + strand): putative ring-cleaving dioxygenase 1
TAD1 (UMAG_05076, ALS30796.1; 493 aa, - strand): trans-aconitate decarboxylase 1. predicted role: biosynthetic, additional
ITP1 (UMAG_11777, ALS30797.1; 491 aa, - strand): itaconate transport protein 1. predicted role: transport
ADI1 (UMAG_11778, ALS30798.1; 443 aa, + strand): aconitate-delta-isomerase 1
MTT1 (UMAG_05079, ALS30799.1; 300 aa, + strand): mitochondrial tricarboxylate transporter
RIA1 (UMAG_05080, ALS30795.1; 381 aa, - strand): regulator of itaconic acid biosynthesis 1

References: PMID 26639528, doi:10.1038/s41598-021-97352-x